Melatonin degradation pathway in lidocaine-untreated (A) and lidocaine-treated (B) zoea larvae
Acute toxicity of local anesthetics used for humans and other animals in the larvae of marine crustacean, red-clawed crab Chiromantes
haematocheir. Atsushi NISHIKAWA, et al. J Vet Med Sci. 2025 Sep 11;87(11). PMC12604965, F5

Melatonin degradation pathway in lidocaine-untreated (A) and lidocaine-treated (B) zoea larvae. The melatonin degradation pathway was examined by Ingenuity® pathway analysis (Qiagen GmbH, Hilden, Germany). When treated with lidocaine, unspecific monooxygenase was suppressed similarly as observed in controls. However, lidocaine increased the activities of glucuronosyltransferase and aryl-sulfotransferase and potentially induced melatonin degradation
